WDR26: pathway-derived functional interactions
Reactome functional interaction network. Organism: Homo sapiens.

WDR26 acts on [catalysis] LDHA, PKM, RPS27A, UBA52, UBB, UBC.
WDR26 is functionally linked, without direction, to [same complex] ARMC8, GID4, GID8, MAEA, MKLN1, RANBP9, RMND5A, RMND5B.